Reaction pattern (SMIRKS) and its reactant and product patterns
[H:12][#8:11]-[c:8]1[c:4][c:5][c:3]([c:6][c:7]1)-[#7+](-[#8-])=O
[H:12][#8:11]-[c:8]1[c:4][c:5][c:3](-[#8][H])[c:6][c:7]1

Rule 1-Nitro-4-hydroxybenzenoid > 1,4-Dihydroxybenzenoid: [H:12][#8:11]-[c:8]1[c:4][c:5][c:3]([c:6][c:7]1)-[#7+](-[#8-])=O>>[H:12][#8:11]-[c:8]1[c:4][c:5][c:3](-[#8][H])[c:6][c:7]1